MNXR186660: deoxyribonuclease V

Reaction: 2 Deoxy-Ribonucleoside-Monophosphates (MNXM507649) = DNA-containing-abasic-Sites (MNXM738921) + H2O (WATER)
Not balanced or not checked.
Compounds:
- Deoxy-Ribonucleoside-Monophosphates (MNXM507649; seedM:cpd26940), C5H8O6P*, charge -2, SMILES [*][C@H]1C[C@H](O)[C@@H](COP(=O)([O-])[O-])O1
- DNA-containing-abasic-Sites (MNXM738921; seedM:cpd26908), C15H22O20P4*4, charge -4, SMILES [*]OP(=O)([O-])OC[C@H]1O[C@@H]([*])C[C@@H]1OP(=O)([O-])OC[C@H]1O[C@@H](O)C[C@@H]1OP(=O)([O-])OC[C@H]1O[C@@H]([*])C[C@@H]1OP(=O)([O-])O[*]
- H2O (WATER; mnx:WATER), H2O, charge 0, SMILES [H]O[H]
EC numbers: 3.1.21.7 (deoxyribonuclease V)

The same reaction in each source database:
- ModelSEED rxn46052: H2O + DNA-containing-abasic-Sites = H+ + 2 Deoxy-Ribonucleoside-Monophosphates
